Text mining of the figure suggests these Homo sapiens genes: ZAR1, NECTIN1, NR1I2, ATP6AP2, MAPK1, MAPK3, MAPK11, MAPK12, MAPK13, MAPK14, MAPK8, MAPK9, MAPK10, RPLP1, AGTR1, SLC3A1, HBHR, PADI4, NRG1, DECR1, CYBA, CYBB, DUOX1, DUOX2, NCF1, NCF2, NCF4, NOX1, NOX3, NOX4, NOX5, RAC1, SERPINB6

Caption: Plant immune signaling pathways. A, PRR signaling pathway. Ligand perception by PRRs activates multiple kinases, which leads to calcium influx to the cytosol, ROS production, transcriptional reprogramming, and callose deposition. B, Singleton NLR signaling pathway. The ZAR1/RKS1 heterodimer detects the effector AvrAC via association with uridylylated PBL2 by AvrAC. This leads to the activation and oligomerization of ZAR1. The ZAR1 resistosome localizes to the PM and triggers calcium influx, which leads to the HR and cell rupture. C, Helper-NLR-dependent sensor NLR signaling pathway. Recognition of ATR1 by the TNL RPP1 leads to oligomerization and the induced proximity of TIR domains. The TIR domain exhibits NADase activity and produces v-cADPR, which might activate EP-proteins and the helper NLRs (RNLs). Following TNL activation, EP-proteins and RNLs associate with each other and activate downstream immune responses, likely via cation channel activity from the helper NLRs. Timeline on the right indicates the order and duration of each signaling event following ligand/effector perception. Numbers indicate the corresponding signaling events in the figure on the left. Note that the activation of ETI is usually preceded by PTI activation, and the strength and duration of each event vary and are dependent on the PRRs/NLRs that are activated.
Paper: Thirty years of resistance: Zig-zag through the plant immune system. Bruno Pok Man Ngou, et al. Plant Cell. 2022 May;34(5):1447-1478. PMC9048904, F4
Pathway figure: Thirty years of resistance: Zig-zag through the plant immune system
